TOM1 (target of myb1 (chicken))
Signalling relations curated in SPIKE. Organism: Homo sapiens.

- Upstream: MIR126 inhibits (-) TOM1. Luciferase activity assay [Oglesby 2010, PMID 20083669]
- Interacts with: UBC [PMID 16199040]; TOLLIP (IP) [PMID 16713569]; HGS (Y2H) [PMID 15611048]; EEA1 (Y2H) [PMID 17145710]; ZNF512B (Y2H) [PMID 15231748]; DRAP1 (IP) [PMID 16713569]